Folate metabolism in Homo sapiens
Subsystem of Recon3D, a genome-scale metabolic model of Homo sapiens, version 3.01. It holds 62 reactions and 18 genes.

reaction | equation | compartment | EC | gene rule | PMID
GGH_10FTHF7GLUe: Gamma-Glutamyl Hydrolase (10Fthf7Glu), Extracellular | H2O + 10-Formyltetrahydrofolate-[Glu](7) → L-Glutamate + 10-Formyltetrahydrofolate-[Glu](6) | extracellular space | 2.4.1.150 | GGH | 11375437, 2867095, 9614206
GGH_10FTHF6GLUe: Gamma-Glutamyl Hydrolase (10Fthf6Glu), Extracellular | H2O + 10-Formyltetrahydrofolate-[Glu](6) → L-Glutamate + 10-Formyltetrahydrofolate-[Glu](5) | extracellular space | - | GGH | 11375437, 2867095, 9614206
GGH_10FTHF5GLUe: Gamma-Glutamyl Hydrolase (10Fthf5Glu), Extracellular | 4 H2O + 10-Formyltetrahydrofolate-[Glu](5) → 4 L-Glutamate + 10-Formyltetrahydrofolate | extracellular space | - | GGH | 11375437, 2867095, 9614206
GGH_10FTHF7GLUl: Gamma-Glutamyl Hydrolase (10Fthf7Glu), Lysosomal | 10-Formyltetrahydrofolate-[Glu](7) + H2O → 10-Formyltetrahydrofolate-[Glu](6) + L-Glutamate | lysosome | - | GGH | 11375437, 2867095, 9614206
GGH_10FTHF6GLUl: Gamma-Glutamyl Hydrolase (10Fthf6Glu), Lysosomal | 10-Formyltetrahydrofolate-[Glu](6) + H2O → 10-Formyltetrahydrofolate-[Glu](5) + L-Glutamate | lysosome | - | GGH | 11375437, 2867095, 9614206
GGH_10FTHF5GLUl: Gamma-Glutamyl Hydrolase (10Fthf5Glu), Lysosomal | 10-Formyltetrahydrofolate-[Glu](5) + 4 H2O → 10-Formyltetrahydrofolate + 4 L-Glutamate | lysosome | - | GGH | 11375437, 2867095, 9614206
GGH_7DHFe: Gamma-Glutamyl Hydrolase (7Dhf), Extracellular | H2O + Heptaglutamyl Folate (Dhf) → L-Glutamate + Hexaglutamyl Folate (Dhf) | extracellular space | - | GGH | 11375437, 2867095, 9614206
GGH_6DHFe: Gamma-Glutamyl Hydrolase (6Dhf), Extracellular | H2O + Hexaglutamyl Folate (Dhf) → L-Glutamate + Pentaglutamyl Folate (Dhf) | extracellular space | - | GGH | 11375437, 2867095, 9614206
GGH_5DHFe: Gamma-Glutamyl Hydrolase (5Dhf), Extracellular | 4 H2O + Pentaglutamyl Folate (Dhf) → 4 L-Glutamate + 7,8-Dihydrofolate | extracellular space | - | GGH | 11375437, 2867095, 9614206
GGH_7DHFl: Gamma-Glutamyl Hydrolase (7Dhf), Lysosomal | H2O + Heptaglutamyl Folate (Dhf) → Hexaglutamyl Folate (Dhf) + L-Glutamate | lysosome | - | GGH | 11375437, 2867095, 9614206
GGH_6DHFl: Gamma-Glutamyl Hydrolase (6Dhf), Lysosomal | H2O + Hexaglutamyl Folate (Dhf) → Pentaglutamyl Folate (Dhf) + L-Glutamate | lysosome | 2.6.1.16 | GGH | 11375437, 2867095, 9614206
GGH_5DHFl: Gamma-Glutamyl Hydrolase (5Dhf), Lysosomal | 4 H2O + Pentaglutamyl Folate (Dhf) → 7,8-Dihydrofolate + 4 L-Glutamate | lysosome | - | GGH | 11375437, 2867095, 9614206
GGH_7THFe: Gamma-Glutamyl Hydrolase (7Thf), Extracellular | H2O + Heptaglutamyl Folate (Thf) → L-Glutamate + Hexaglutamyl Folate (Thf) | extracellular space | - | GGH | 11375437, 2867095, 9614206
GGH_6THFe: Gamma-Glutamyl Hydrolase (6Thf), Extracellular | H2O + Hexaglutamyl Folate (Thf) → L-Glutamate + Pentaglutamyl Folate (Thf) | extracellular space | 1.1.1.271 | GGH | 11375437, 2867095, 9614206
GGH_5THFe: Gamma-Glutamyl Hydrolase (5Thf), Extracellular | 4 H2O + Pentaglutamyl Folate (Thf) → 4 L-Glutamate + 5,6,7,8-Tetrahydrofolate | extracellular space | - | GGH | 11375437, 2867095, 9614206
GGH_7THFl: Gamma-Glutamyl Hydrolase (7Thf), Lysosomal | H2O + Heptaglutamyl Folate (Thf) → Hexaglutamyl Folate (Thf) + L-Glutamate | lysosome | - | GGH | 11375437, 2867095, 9614206
GGH_6THFl: Gamma-Glutamyl Hydrolase (6Thf), Lysosomal | H2O + Hexaglutamyl Folate (Thf) → Pentaglutamyl Folate (Thf) + L-Glutamate | lysosome | - | GGH | 11375437, 2867095, 9614206
GGH_5THFl: Gamma-Glutamyl Hydrolase (5Thf), Lysosomal | 4 H2O + Pentaglutamyl Folate (Thf) → 4 L-Glutamate + 5,6,7,8-Tetrahydrofolate | lysosome | - | GGH | 11375437, 2867095, 9614206
MTHFD2m: Methylenetetrahydrofolate Dehydrogenase (NAD), Mitochondrial | NAD+ + 5,10-Methylenetetrahydrofolate ⇌ NADH + 5,10-Methenyltetrahydrofolate | mitochondrion | 1.5.1.5 | MTHFD2 | 8218174
MTHFCm: Methenyltetrahydrifikate Cyclohydrolase, Mitochondrial | H2O + 5,10-Methenyltetrahydrofolate ⇌ 10-Formyltetrahydrofolate + H+ | mitochondrion | 3.5.4.9 | MTHFD1L or MTHFD2 | 12937168
FPGS7m: Folylpolyglutamate Synthetase (10Fthf), Mitochondrial | 10-Formyltetrahydrofolate + 4 L-Glutamate + ATP → 10-Formyltetrahydrofolate-[Glu](5) + 3 H2O + H+ + ADP + Orthophosphate | mitochondrion | 6.3.2.17 | FPGS | 10777604
FPGS8m: Folylpolyglutamate Synthetase (10Fthf), Mitochondrial | 10-Formyltetrahydrofolate-[Glu](5) + L-Glutamate + ATP → 10-Formyltetrahydrofolate-[Glu](6) + H+ + ADP + Orthophosphate | mitochondrion | 6.3.2.17 | FPGS | 10777604
FPGS9m: Folylpolyglutamate Synthetase (10Fthf), Mitochondrial | 10-Formyltetrahydrofolate-[Glu](6) + L-Glutamate + ATP → 10-Formyltetrahydrofolate-[Glu](7) + H+ + ADP + Orthophosphate | mitochondrion | 6.3.2.17 | FPGS | 10777604
MTHFDm: Methylenetetrahydrofolate Dehydrogenase (NADP), Mitochondrial | NADP+ + 5,10-Methylenetetrahydrofolate ⇌ NADPH + 5,10-Methenyltetrahydrofolate | mitochondrion | 1.5.1.5 | MTHFD1L or MTHFD2 or MTHFD1 | 12937168, 8218174
r0522: S-Aminomethyldihydrolipoylprotein: (6S)-Tetrahydrofolate Aminomethyltransferase (Ammonia-Forming) | H2O + 5,10-Methenyltetrahydrofolate → H+ + 5-Formyltetrahydrofolate | mitochondrion | 2.1.2.10 | AMT | 7916605
r0523: 5-Formyltetrahydrofolate Cyclo-Ligase (ADP-Forming) | ATP + 5-Formyltetrahydrofolate → ADP + Orthophosphate + 5,10-Methenyltetrahydrofolate | mitochondrion | 6.3.3.2 | MTHFS | 12207015, 12764149, 8522195
r0514: Dihydrofolate:NADP+ Oxidoreductase | NADPH + Folate → NADP+ + 7,8-Dihydrofolate | mitochondrion | 1.5.1.3 | DHFR | 15153070, 16171773, 1631094, 4396284, 6882460, 962851
FPGS4m: Folylpolyglutamate Synthetase (Dhf), Mitochondrial | 4 L-Glutamate + ATP + 7,8-Dihydrofolate → 3 H2O + H+ + ADP + Orthophosphate + Pentaglutamyl Folate (Dhf) | mitochondrion | 6.3.2.17 | FPGS | 10777604
FPGS5m: Folylpolyglutamate Synthetase (Dhf), Mitochondrial | L-Glutamate + ATP + Pentaglutamyl Folate (Dhf) → H+ + Hexaglutamyl Folate (Dhf) + ADP + Orthophosphate | mitochondrion | 6.3.2.17 | FPGS | 10777604
FPGS6m: Folylpolyglutamate Synthetase (Dhf), Mitochondrial | L-Glutamate + Hexaglutamyl Folate (Dhf) + ATP → H+ + Heptaglutamyl Folate (Dhf) + ADP + Orthophosphate | mitochondrion | 6.3.2.17 | FPGS | 10777604
r0226: 5, 6, 7, 8-Tetrahydrofolate:NADP+ Oxidoreductase | H+ + NADPH + 7,8-Dihydrofolate → NADP+ + 5,6,7,8-Tetrahydrofolate | mitochondrion | 1.5.1.3 | DHFR | 15153070, 16171773, 1631094, 6882460, 962851
FPGSm: Folylpolyglutamate Synthetase, Mitochondrial | 4 L-Glutamate + ATP + 5,6,7,8-Tetrahydrofolate → 3 H2O + H+ + Pentaglutamyl Folate (Thf) + ADP + Orthophosphate | mitochondrion | 6.3.2.17 | FPGS | 10777604
FPGS2m: Folylpolyglutamate Synthetase, Mitochondrial | L-Glutamate + Pentaglutamyl Folate (Thf) + ATP → H+ + Hexaglutamyl Folate (Thf) + ADP + Orthophosphate | mitochondrion | 6.3.2.17 | FPGS | 10777604
FPGS3m: Folylpolyglutamate Synthetase, Mitochondrial | L-Glutamate + Hexaglutamyl Folate (Thf) + ATP → H+ + Heptaglutamyl Folate (Thf) + ADP + Orthophosphate | mitochondrion | 6.3.2.17 | FPGS | 10777604
FTHFLm: Formate-Tetrahydrofolate Ligase, Mitochondrial | ATP + Formate + 5,6,7,8-Tetrahydrofolate → 10-Formyltetrahydrofolate + ADP + Orthophosphate | mitochondrion | 6.3.4.3 | MTHFD1L or MTHFD1 | 12937168
FTHFCL: 5-Formethyltetrahydrofolate Cyclo-Ligase | ATP + 5-Formyltetrahydrofolate → ADP + Orthophosphate + 5,10-Methenyltetrahydrofolate | cytosol | 6.3.3.2 | MTHFS | 12764149
MTHFC: Methenyltetrahydrofolate Cyclohydrolase | H2O + 5,10-Methenyltetrahydrofolate ⇌ 10-Formyltetrahydrofolate + H+ | cytosol | 3.5.4.9 | MTHFD1 or MTHFD2P1 or MTHFD2L | 2786332
FTHFDH: Formyltetrahydrofolate Dehydrogenase | 10-Formyltetrahydrofolate + H2O + NADP+ → H+ + NADPH + CO2 + 5,6,7,8-Tetrahydrofolate | cytosol | 1.5.1.6 | ALDH1L1 or ALDH1L2 | 2733692
r1382: Folylpolyglutamyl Synthetase | 6 ATP + 6 L-Glutamate + 5,6,7,8-Tetrahydrofolate → 6 H+ + 6 ADP + 6 Orthophosphate + Heptaglutamyl Folate (Thf) | cytosol | 6.3.2.17 | FPGS | 16859665, 2645826, 2695555, 7027025, 7142207
r1383: Gamma-Glutamyl Hydrolase | 6 H2O + Heptaglutamyl Folate (Thf) → 6 L-Glutamate + 5,6,7,8-Tetrahydrofolate | cytosol | 3.4.19.9 | GGH | 12909365, 16859665
FPGS2: Folylpolyglutamate Synthetase | ATP + L-Glutamate + Pentaglutamyl Folate (Thf) → H+ + ADP + Orthophosphate + Hexaglutamyl Folate (Thf) | cytosol | 6.3.2.17 | FPGS | 10777604
FPGS3: Folylpolyglutamate Synthetase | ATP + L-Glutamate + Hexaglutamyl Folate (Thf) → H+ + ADP + Orthophosphate + Heptaglutamyl Folate (Thf) | cytosol | 6.3.2.17 | FPGS | 10777604
FPGS4: Folylpolyglutamate Synthetase (Dhf) | ATP + 4 L-Glutamate + 7,8-Dihydrofolate → 3 H2O + H+ + ADP + Orthophosphate + Pentaglutamyl Folate (Dhf) | cytosol | 6.3.2.17 | FPGS | 10777604
FPGS5: Folylpolyglutamate Synthetase (Dhf) | ATP + L-Glutamate + Pentaglutamyl Folate (Dhf) → H+ + ADP + Orthophosphate + Hexaglutamyl Folate (Dhf) | cytosol | 6.3.2.17 | FPGS | 10777604
FPGS6: Folylpolyglutamate Synthetase (Dhf) | ATP + L-Glutamate + Hexaglutamyl Folate (Dhf) → H+ + ADP + Orthophosphate + Heptaglutamyl Folate (Dhf) | cytosol | 6.3.2.17 | FPGS | 10777604
FPGS8: Folylpolyglutamate Synthetase (10Fthf) | 10-Formyltetrahydrofolate-[Glu](5) + ATP + L-Glutamate → 10-Formyltetrahydrofolate-[Glu](6) + H+ + ADP + Orthophosphate | cytosol | 6.3.2.17 | FPGS | 10777604
FPGS9: Folylpolyglutamate Synthetase (10Fthf) | 10-Formyltetrahydrofolate-[Glu](6) + ATP + L-Glutamate → 10-Formyltetrahydrofolate-[Glu](7) + H+ + ADP + Orthophosphate | cytosol | 6.3.2.17 | FPGS | 10777604
FPGS7: Folylpolyglutamate Synthetase (10Fthf) | 10-Formyltetrahydrofolate + ATP + 4 L-Glutamate → 10-Formyltetrahydrofolate-[Glu](5) + 3 H2O + H+ + ADP + Orthophosphate | cytosol | 6.3.2.17 | FPGS | 10777604
FPGS: Folylpolyglutamate Synthetase | ATP + 4 L-Glutamate + 5,6,7,8-Tetrahydrofolate → 3 H2O + H+ + ADP + Orthophosphate + Pentaglutamyl Folate (Thf) | cytosol | 6.3.2.17 | FPGS | 10777604
HMR_9726: 5-Formyltetrahydrofolate:L-Glutamate N-Formiminotransferase | L-Glutamate + 5-Formyltetrahydrofolate → 5,6,7,8-Tetrahydrofolate + N-Formimidoyl-L-Glutamate | cytosol | 2.1.2.5 | FTCD | -
DHFR: Dihydrofolate Reductase | H+ + NADPH + 7,8-Dihydrofolate ⇌ NADP+ + 5,6,7,8-Tetrahydrofolate | cytosol | 1.5.1.3 | DHFR | 6504041
FTHFL: Formate-Tetrahydrofolate Ligase | ATP + Formate + 5,6,7,8-Tetrahydrofolate → 10-Formyltetrahydrofolate + ADP + Orthophosphate | cytosol | 6.3.2.17 | MTHFD1 or LOC286297 | -
MTHFD: Methylenetetrahydrofolate Dehydrogenase (NADP) | NADP+ + 5,10-Methylenetetrahydrofolate ⇌ NADPH + 5,10-Methenyltetrahydrofolate | cytosol | 1.5.1.5 | MTHFD1 or MTHFR | 2786332
MTHFD2: Methylenetetrahydrofolate Dehydrogenase (NAD) | NAD+ + 5,10-Methylenetetrahydrofolate ⇌ NADH + 5,10-Methenyltetrahydrofolate | cytosol | 1.5.1.5 | MTHFD2P1 or MTHFD2L or MTHFD2 | 2786332
HMR_7145: GTP 8, 9-Lyase (Cyclic Pyranopterin Monophosphate-Forming) | H2O + GTP → Diphosphate + Precursor Z | cytosol | 4.1.99.18 | MOCS1 | -
HMR_7146: Thiocarboxylated Molybdopterin Synthase:Cyclic Pyranopterin Phosphate Sulfurtransferase | 2 3'-Phosphoadenylyl Sulfate + Precursor Z → 2 Adenosine 3,5-Bismonophosphate + Molybdopterin | cytosol | - | MOCS2 | -
HMR_7147: ATP:Molybdopterin Adenylyltransferase | H+ + ATP + Molybdopterin → Diphosphate + Adenylated Molybdopterin | cytosol | 2.7.7.75 | GPHN | -
FOLR2: Folate Reductase | NADPH + Folate → NADP+ + 7,8-Dihydrofolate | cytosol | 1.5.1.3 | DHFR | -
r0224: 5, 6, 7, 8-Tetrahydrofolate:NAD+ Oxidoreductase | H+ + NADH + 7,8-Dihydrofolate → NAD+ + 5,6,7,8-Tetrahydrofolate | cytosol | 1.5.1.3 | DHFR | 15153070, 1631094, 6882460
r0512: Dihydrofolate:NAD+ Oxidoreductase | NAD+ + 7,8-Dihydrofolate ⇌ NADH + Folate | cytosol | 1.5.1.3 | DHFR | 15153070, 1631094, 6882460
MTHFR3: 5, 10-Methylenetetrahydrofolatereductase (NADPH) | 2 H+ + NADPH + 5,10-Methylenetetrahydrofolate → NADP+ + 5-Methyltetrahydrofolate | cytosol | 1.5.1.20 | MTHFR | -
r0792: 5-Methyltetrahydrofolate:NAD+ Oxidoreductase / Ec:1.5.1.20 | NAD+ + 5-Methyltetrahydrofolate ⇌ 2 H+ + NADH + 5,10-Methylenetetrahydrofolate | cytosol | 1.5.1.20 | MTHFR | 1119805, 2383427